EC 3.5.1.4: amidase (BRENDA) (part 2 of 8)
Reaction: a monocarboxylic acid amide + H2O = a monocarboxylate + NH3

Maestracci, M.; Bui, K.; Thiery, A.; Arnaud, A.; Galzy, P. A study of the inhibition of an amidase with a wide substrate spectrum and its consequences for the bioconversation of nitriles (1984), Biotechnol. Lett., 6, 149-154.
Organisms: Brevibacterium sp.
Protein: mutant strains A4 and 19
Inhibitors (-): acetamide (no inhibition up to 1.0 M concentration in presence of 0.56 mg protein); acetic acid (Ki: 240 mM); acetonnitrile (Ki: 120 mM); acrylonitrile (Ki: 34 mM); Methacrylonitrile (Ki: 90 mM); Propionitrile (Ki: 280 mM)
Ki: 34 mM for acrylonitrile; 90 mM for Methacrylonitrile; 120 mM for acetonnitrile; 280 mM for Propionitrile
Application: synthesis (producing particular organic acids from nitriles and detoxifying waste waters containing nitrile compounds)

Maestracci, M.; Thiery, A.; Bui, K.; Arnaud, A.; Galzy, P. Activity and regulation of an amidase, acylamide amidohydrolase EC 3.5.1.4, with a wide substrate spectrum from a Brevibacterium sp. (1984), Arch. Microbiol., 138, 315-320.
Organisms: Brevibacterium sp., Brevibacterium sp. R312
Natural substrates and products: carboxylic acid amide + H2O -> carboxylic acid + NH3 [Brevibacterium sp., Brevibacterium sp. R312]; DL-lactamide + H2O -> DL-lactate + NH3 [Brevibacterium sp., Brevibacterium sp. R312]; pivalamide + H2O -> pivalate + NH3 [Brevibacterium sp., Brevibacterium sp. R312]; valeramide + H2O -> valerate + NH3 [Brevibacterium sp., Brevibacterium sp. R312]
Substrates and products: acetamide + H2O -> acetate + NH3 [Brevibacterium sp.]; acrylamide + H2O -> acrylate + NH3 [Brevibacterium sp.]; benzamide + H2O -> benzoate + NH3 [Brevibacterium sp.]; isobutyramide + H2O -> isobutyrate + NH3 [Brevibacterium sp., Brevibacterium sp. R312]; propionamide + H2O -> propionate + NH3 [Brevibacterium sp.]
Activators (+): acetamide (induction of acetamidase) [Brevibacterium sp.]; N-Methylacetamide (induction of acetamidase biosynthesis begins at the 3 mM concentration. The induction reaches a maximum plateau between 10 mM and 50 mM) [Brevibacterium sp.]
Inhibitors (-): acetic acid [Brevibacterium sp.]; Butyric acid [Brevibacterium sp.]; N-methylpropionamide (amide analogue, inhibits the biosynthesis of acetamidase, strain R312) [Brevibacterium sp.]; propionic acid [Brevibacterium sp.]; Thioacetamide (amide analogues, inhibits the biosynthesis of acetamidase, strain R312) [Brevibacterium sp.]; Valeric acid [Brevibacterium sp.]
KM: 0.24 mM for Valeramide (strain R312) [Brevibacterium sp.]; 0.53 mM for Isobutyramide (strain R312) [Brevibacterium sp.]; 1.1 mM for pivalamide (strain R312) [Brevibacterium sp.]; 2.5 mM for acetamide (strain R312) [Brevibacterium sp.]; 2.7 mM for Benzamide (strain R312) [Brevibacterium sp.]; 8 mM for DL-Lactamide (strain R312) [Brevibacterium sp.]; 16 mM for Acrylamide (mutant strain 19) [Brevibacterium sp.]; 44 mM for Propionamide (strain R312) [Brevibacterium sp.]
Specific activity: 0.3 µmol/min/mg (substrate valeramide, strain R312) [Brevibacterium sp.]; 0.6 µmol/min/mg (substrate pivalamide, strain R312) [Brevibacterium sp.]; 0.8 µmol/min/mg (substrate benzamide, strain R312) [Brevibacterium sp.]; 9 µmol/min/mg (substrate acetamide, strain R312) [Brevibacterium sp.]; 9 µmol/min/mg (substrate isobutyramide, strain R312) [Brevibacterium sp.]; 16 µmol/min/mg (substrate DL-lactamide, strain R312) [Brevibacterium sp.]; 16.7 µmol/min/mg (substrate propionamide, strain R312) [Brevibacterium sp.]; 135 µmol/min/mg (substrate acetamide, strain R312, transfer reaction) [Brevibacterium sp.]
Names used: acetamidase [Brevibacterium sp.]

Maestracci, M.; Thiery, A.; Arnaud, A.; Galzy, P. A study of the mechanism of the reactions catalyzed by the amidase Brevibacterium sp. R312 (1986), Agric. Biol. Chem., 50, 2237-2241.
Organisms: Brevibacterium sp., Brevibacterium sp. R312
Protein: mutant strains A4 and 19 [Brevibacterium sp.]
Natural substrates and products: carboxylic acid + hydroxylamine -> N-hydroxy-carboxylic acid amide + H2O (acid transferase transferase activity) [Brevibacterium sp., Brevibacterium sp. R312]; carboxylic acid amide + hydroxylamine -> N-hydroxy-carboxylic acid amide + NH3 (amide transferase activity) [Brevibacterium sp., Brevibacterium sp. R312]; carboxylic acid ester + hydroxylamine -> N-hydroxy-carboxylic acid amide + alcohol (ester transferase activity) [Brevibacterium sp., Brevibacterium sp. R312]; RCONH2 + H2O -> RCOOH + NH3 [Brevibacterium sp., Brevibacterium sp. R312]
Substrates and products: acetamide + H2O -> acetate + NH3 [Brevibacterium sp., Brevibacterium sp. R312]
KM: 18.2 mM for acetamide (strain R312, transfer reaction) [Brevibacterium sp.]; 131 mM for hydroxylamine (strain R312, transfer reaction) [Brevibacterium sp.]

Wyndham, R.C.; Slater, J.H. A comparative study of acquired amidase activity in Pseudomaonas species (1986), J. Gen. Microbiol., 132, 2185-2204.
Organisms: Pseudomonas aeruginosa, Pseudomonas putida, Pseudomonas putida PP3
Protein: PAU3 and PAU5 [Pseudomonas aeruginosa]; and strain PPW3 [Pseudomonas putida, Pseudomonas putida PP3]
Natural substrates and products: 2-chloropropionamide + H2O -> 2-chloropropionate + NH3 [Pseudomonas putida, Pseudomonas putida PP3]
Substrates and products: acetamide + H2O -> acetate + NH3 [Pseudomonas putida, Pseudomonas putida PP3]
Inhibitors (-): iodoacetamide [Pseudomonas aeruginosa]; iodoacetamide (no effect of 2-chloropropionamide) [Pseudomonas putida]; N-ethylmaleimide (inhibition at 10 mM, C-amidase) [Pseudomonas putida]; p-hydroxymercuribenzoate [Pseudomonas aeruginosa]; p-hydroxymercuribenzoate (inhibition at 10 mM, inhibits the C-amidase) [Pseudomonas putida]
KM: 80 mM for 2-Chloropropionamide (A-amidase) [Pseudomonas putida]; 100 mM for acetamide (A-amidase) [Pseudomonas putida]; 206 mM for 2-Chloropropionamide (strain PPW3, C-amidase) [Pseudomonas putida]
Specific activity: 0.00003 µmol/min/mg (growth substrate 2-monochloropropionic acid, 2-chloropropionamide-amidase activity, measured with 80 mM 2-chloropropionamide, strain PP3) [Pseudomonas putida]; 0.00024 µmol/min/mg (growth substrate succinate, 2-chloropropionamide-amidase activity, measured with 80 mM 2-chloropropionamide, strain PP3) [Pseudomonas putida]; 0.00027 µmol/min/mg (growth substrate 2-chloropropionamide, 2-chloropropionamide-amidase activity, measured with 14 mM 2-chloropropionamide, strain PP3) [Pseudomonas putida]; 0.0017 µmol/min/mg (growth substrate propionamide, 2-chloropropionamide-amidase activity, measured with 80 mM 2-chloropropionamide, strain PAU3) [Pseudomonas aeruginosa]; 0.019 µmol/min/mg (growth substrate succinate, 2-chloropropionamide-amidase activity, measured with 80 mM 2-chloropropionamide, strain PPW3) [Pseudomonas putida]; 0.023 µmol/min/mg (growth substrate 2-monochloropropionic acid, 2-chloropropionamide-amidase activity, measured with 80 mM 2-chloropropionamide, strain PPW3) [Pseudomonas putida]; 0.031 µmol/min/mg (growth substrate succinate, 2-chloropropionamide-amidase activity, measured with 80 mM 2-chloropropionamide, strain PAU5) [Pseudomonas putida]; 0.039 µmol/min/mg (growth substrate propionamide, 2-chloropropionamide-amidase activity, measured with 80 mM 2-chloropropionamide, strain PAU5) [Pseudomonas putida]; 0.078 µmol/min/mg (A-amidase, substrate was 2-chloropropionamide) [Pseudomonas putida]; 0.12 µmol/min/mg (growth substrate 2-chloropropionamide, 2-chloropropionamide-amidase activity, measured with 14 mM 2-chloropropionamide, strain PPW3) [Pseudomonas putida]; 0.14 µmol/min/mg (growth substrate 2-monochloropropionic acid, 2-chloropropionamide-amidase activity, measured with 80 mM 2-chloropropionamide, strain PAU5) [Pseudomonas putida]; 0.25 µmol/min/mg (growth substrate 2-chloropropionamide, 2-chloropropionamide-amidase activity, measured with 14 mM 2-chloropropionamide, strain PAU5) [Pseudomonas putida]; 0.914 µmol/min/mg (strain PPW, activity of C-amidase after preparative PAGE, final yield 17% of original activity) [Pseudomonas putida]; 1.89 µmol/min/mg (strain PPW3, C-amidase, substrate 2-chloropropionamide) [Pseudomonas putida]
Subunits: strain PPW3, C-amidase, subunit molecular mass of 29000 Da, SDS-PAGE [Pseudomonas putida]
Molecular weight: 59000 Da (strain PPW3, C-amidase, determined by gel filtration) [Pseudomonas putida]
Purification: strain PPW3, C-amidase, ammonium sulfate fractionation, gel filtration, DEAE-Sephadex, preparative PAGE, purification factor 40 [Pseudomonas putida]
Names used: A-amidase (specificity towards aliphatic amides) [Pseudomonas aeruginosa]; C-amidase (specificity towards chlorinated aliphatic amides) [Pseudomonas putida]

Thiery, A.; Maestracci, M.; Arnaud, A.; Galzy, P. Acyltransferase activity of the wide spectrum amidase of Brevibacterium sp. R312 (1986), J. Gen. Microbiol., 132, 2205-2208.
Organisms: Brevibacterium sp.
Natural substrates and products: ethyl acetate + H2O -> ethanol + acetate; ethyl acrylate + H2O -> acrylate + ethanol; ethyl propionate + H2O -> ethanol + propionate
Substrates and products: acetamide + H2O -> acetate + NH3; acrylamide + H2O -> acrylate + NH3; propionamide + H2O -> propionate + NH3
KM: 16 mM for propionic acid ethyl ester; 18 mM for ethyl acetate; 31 mM for acetamide; 83 mM for acetate; 88 mM for Propionamide; 93 mM for Acrylamide; 218 mM for ethyl prop-2-enoate; 628 mM for propionate
Specific activity: in the presence of hydroxylamine, the amidase would convert acetamide to acetohydroxamic acid rather than to ammonium acetate

Ambler, R.P.; Auffret, A.D.; Clarke, P.H. The amino acid sequence of the aliphatic amidase from Pseudomonas aeruginosa (1987), FEBS Lett., 215, 285-290.
Organisms: Pseudomonas aeruginosa, Pseudomonas aeruginosa PAC 142 (L10R)
Molecular weight: 38400 Da (strain PAC142, calculated from the amino acid composition) [Pseudomonas aeruginosa]

Garcia, J.L.; Garcia, E.; Lopez, R. Overproduction and rapid purification of the amidase of Streptococcus pneumoniae (1987), Arch. Microbiol., 149, 52-56.
Organisms: Escherichia coli, Escherichia coli RB791, Streptococcus pneumoniae
Protein: and strain HB101 [Escherichia coli, Escherichia coli RB791]; wild-type strain R6 [Streptococcus pneumoniae]
Specific activity: 20 µmol/min/mg [Streptococcus pneumoniae]; 600 µmol/min/mg (strain RB971 harboring pGL100 with lactose) [Escherichia coli]; 1600 µmol/min/mg (strain HB101 harboring pGL80) [Escherichia coli]; 1700 µmol/min/mg (strain HB101 harboring pGL81) [Escherichia coli]; 10000 µmol/min/mg (strain RB971 harboring pGL100 without lactose) [Escherichia coli]
Molecular weight: 36000 Da (strain RB791, SDS-PAGE) [Escherichia coli]
Purification: purified in a single-step procedure using a choline-Sepharose 6B column [Streptococcus pneumoniae]

Farnaud, S.; Tata, Renee.; Sohi, M.K.; Wan, P.R.; Sutton, B.J. Evidence that cysteine-166 is the active-site nucleophile of Pseudomonas aeruginasa amidase: crystallization and preliminary X-ray diffraction analysis of the enzyme (1999), Biochem. J., 340, 711-714.
Organisms: Escherichia coli, Escherichia coli JM109, Pseudomonas aeruginosa
Protein: harboring pALJ30 and pALJ20 [Escherichia coli, Escherichia coli JM109]; C166S and C166A mutants; mutant strain KLAM59 [Pseudomonas aeruginosa]
Variants: C166A (mutant catalytically inactive) [Pseudomonas aeruginosa]; C166S (mutant catalytically inactive) [Pseudomonas aeruginosa]
Subunits: hexamer (with most probably 32 symmetry, crystals of both wild-type and C166S amidase grow with identical, rhombohedral morphology. X-ray diffraction analysis established the unit cell dimensions, a = b = c = 84 A) [Pseudomonas aeruginosa]; hexamer (alpha = beta = gamma = 75°, and space group, R3 or R32, quaternary structure determinated by gel filtration and SDS-PAGE, 6 * 38441 deduced from primary structure) [Pseudomonas aeruginosa]; hexamer (6 * 38441, calculated from primary structure) [Pseudomonas aeruginosa]
Molecular weight: 38441 Da (alpha = beta = gamma = 75°, and space group, R3 or R32, quaternary structure determinated by gel filtration and SDS-PAGE, 6 * 38441 deduced from primary structure) [Pseudomonas aeruginosa]; 38441 Da (6 * 38441, calculated from primary structure) [Pseudomonas aeruginosa]; 215000 Da (PAGE) [Pseudomonas aeruginosa]; 221000 Da (gel filtration Sephacryl S300HR) [Pseudomonas aeruginosa]; 221000 Da (gel filtration on Sephracryl S300HR) [Pseudomonas aeruginosa]; 224000 Da (gel filtration Sephacryl S400HR) [Pseudomonas aeruginosa]; 224000 Da (gel filtration on Sephracryl S400HR) [Pseudomonas aeruginosa]
Crystal structure: hanging-drop technique at both 16 and 4°C, rhombohedral morphology [Pseudomonas aeruginosa]
Cloning: expression in Escherichia coli JM109 [Pseudomonas aeruginosa]

Kobayashi, M.; Fujiwara, Y.; Goda, M.; Komeda, H.; Shimizu, S. Identification of active sites in amidase: Evolutionary relationship between amide bond- and peptide bond-cleaving enzymes (1997), Proc. Natl. Acad. Sci. USA, 94, 11987-11991.
Organisms: Escherichia coli, Escherichia coli JM109, Rhodococcus rhodochrous, Rhodococcus rhodochrous J1
Protein: harboring pALJ30 and pALJ20 [Escherichia coli, Escherichia coli JM109]
Substrates and products: benzamide + H2O -> benzoic acid + NH3 [Escherichia coli, Escherichia coli JM109]
KM: 0.15 mM for Benzamide (purified wild-type) [Escherichia coli]; 0.16 mM for Benzamide (purified C203A mutant) [Escherichia coli]; 0.68 mM for Benzamide (purified D191E mutant) [Escherichia coli]
Specific activity: 0.0021 µmol/min/mg (D191E mutant, supernatant of cell-free extract, 0.75% of wild-type activity) [Escherichia coli]; 0.0306 µmol/min/mg (C203A mutant, supernatant of cell-free extract, 10.8% of wild-type activity) [Escherichia coli]; 0.162 µmol/min/mg (D191E mutant, purified, 1.33% of purified wild-type amidase) [Escherichia coli]; 0.283 µmol/min/mg (wild-type amidase) [Escherichia coli]; 1.4 µmol/min/mg (C203Amutant, purified, 11.5% of purified wild-type amidase) [Escherichia coli]; 11.6 µmol/min/mg (wild-type amidase after purification) [Escherichia coli]; 12.2 µmol/min/mg (purified from a soluble fraction) [Rhodococcus rhodochrous]; 12.2 µmol/min/mg (wild-type amidase, purified) [Rhodococcus rhodochrous]
Purification: a. transformant : sonication, lysis, dialysis against urea, b. wild-type amidase: dialysis, Mono-Q HR 5/5 column, ammonium sulfate precipitation, dialysis [Escherichia coli]; dialysis, column chromatography and ammonium sulfate fractionation [Rhodococcus rhodochrous]
Application: synthesis [Rhodococcus rhodochrous]

Skouloubris, S.; Labigne, A.; de Reuse H. Identification and characterization of an aliphatic amidase in Helicobacter pylori (1997), Mol. Microbiol., 25, 989-998.
Organisms: Helicobacter pylori
Substrates and products: acetamide + H2O -> acetic acid + NH3; acrylamide + H2O -> prop-2-enoic acid + NH3; propionamide + H2O -> propionic acid + NH3
Specific activity: 0.2 µmol/min/mg (strain N6-836, formamide, pH 7.4, room temperature, 30 min); 0.2 µmol/min/mg (strain N6-ureB::TnKm-4, formamide, pH 7.4, room temperature, 30 min); 0.23 µmol/min/mg (strain N6, isobutyramide, pH 7.4, room temperature, 30 min); 0.25 µmol/min/mg (strain N6, formamide, pH 7.4, room temperature, 30 min); 0.35 µmol/min/mg (strain N6-ureB::TnKm-4, isobutyramide, pH 7.4, room temperature, 30 min); 6.5 µmol/min/mg (strain N6, acetamide, pH 7.4, room temperature, 30 min); 11 µmol/min/mg (strain N6, acrylamide, pH 7.4, room temperature, 30 min); 12 µmol/min/mg (strain N6, propionamide, pH 7.4, room temperature, 30 min); 17 µmol/min/mg (strain N6-ureB::TnKm-4, acetamide, pH 7.4, room temperature, 30 min); 28 µmol/min/mg (strain N6-ureB::TnKm-4, acrylamide, pH 7.4, room temperature, 30 min); 28 µmol/min/mg (strain N6-ureB::TnKm-4, propionamide, pH 7.4, room temperature, 30 min); 50 µmol/min/mg (strain N6, urea, pH 7.4, room temperature, 30 min); 65 µmol/min/mg (strain N6-836, urea, pH 7.4, room temperature, 30 min)
Localisation: cytoplasm
Molecular weight: 49000 Da (SDS-PAGE)
Cloning: expression in Escherichia coli, strain N6, N6-ureB::TnKm-4 and N6-836

Nastopoulos, V.; Vallone, B.; Politi, L.; Scotto d'Abusco, A.; Scandurra, R.; Tsernoglou, D. Crystallization and X-ray diffraction measurements of a thermophilic archaeal recombinant amidase from Sulfolobus solfataricus MT4 (2001), Acta Crystallogr. Sect. D, D57, 1036-1037.
Organisms: Saccharolobus solfataricus, Saccharolobus solfataricus MT4
Protein: MT4 strain [Saccharolobus solfataricus, Saccharolobus solfataricus MT4]
Crystal structure: native enzyme using the hanging-drop vapour-diffudion technique, a His-tagged protein cannot be crystallized [Saccharolobus solfataricus]
Cloning: expression in Escherichia coli of a recombinant His-tagged protein [Saccharolobus solfataricus]
Purification: extraction of a His-tagged enzyme from insoluble cellular fractions using sodium phosphate buffer at pH 7.8 and further purification by affinity column chromatography [Saccharolobus solfataricus]

Pacheco, R.; Serralheiro, M.L.M.; Karmali, A.; Haris, P.I. Measuring enzymatic activity of a recombinant amidase using Fourier transform infrared spectroscopy (2003), Anal. Biochem., 322, 208-214.
Organisms: Pseudomonas aeruginosa, Pseudomonas aeruginosa 8602
Substrates and products: acetamide + H2O -> acetate + NH3 [Pseudomonas aeruginosa, Pseudomonas aeruginosa 8602]
KM: 4 mM for acetamide (no buffer added, 25°C) [Pseudomonas aeruginosa]; 6 mM for acetamide (pH 7.2, 25°C) [Pseudomonas aeruginosa]
Cloning: expression in Escherichia coli [Pseudomonas aeruginosa]
Purification: using affinity column chromatography [Pseudomonas aeruginosa]

Novo, C.; Farnaud, S.; Tata, R.; Clemente, A.; Brown, P.R. Support for a three-dimensional structure predicting a Cys-Glu-Lys catalytic triad for Pseudomonas aeruginosa amidase comes from site-directed mutagenesis and mutations altering substrate specificity (2002), Biochem. J., 365, 731-738.
Organisms: Pseudomonas aeruginosa
Protein: amiE (P11436)
Substrates and products: p-nitroacetanilide + H2O -> p-nitroaniline + acetate
KM: 0.5 mM for p-nitroacetanilide (strain AI3); 0.63 mM for p-nitroacetanilide (strain 10A); 1.17 mM for p-nitroacetanilide (strain 8A); 1.98 mM for p-nitroacetanilide (strain 3B)
Variants: E59D (inactive mutant); E59Q (inactive mutant); K134B (inactive mutant); K134R (200fold reduction in activity compared to wild type enzyme)
Purification: affinity chromatography on an acetamide epoxy-activated Sepharose column

Cerovsky, V.; Kula, M.R. Studies on peptide amidase-catalyzed C-terminal peptide amidation in organic media with respect to its substrate specificity (2001), Biotechnol. Appl. Biochem., 33, 183-187.
Organisms: Citrus sinensis
Substrates and products: amidation of the C-terminal carboxylic group of several N-protected di-, tri-, tetra and pentapeptides
Organic solvents: acetonitrile (N,N-dimethylformamide as cosolvent is neccesary for stability)
Application: synthesis (synthesis of pharmacologically important peptides)

Holt, S.; Nilsson, J.; Omeir, R.; Tiger, G.; Fowler, C.J. Effects of pH on the inhibition of fatty acid amidohydrolase by ibuprofen (2001), Br. J. Pharmacol., 133, 513-520.
Organisms: Rattus norvegicus
Protein: adults
Substrates and products: arachidonoyl-ethanolamine + H2O -> arachidonic acid + ethanolamine (hydrolysis of anandamide)
Inhibitors (-): arachidonoyl serotonin (more potent inhibitor at pH 8.4 than at pH 5.3); Ibuprofen (both enantiomers, more potent inhibitors at pH 5.3 than at pH 8.4); oleoyltrifluoromethylketone (more potent inhibitor at pH 5.3 than at pH 8.4); phenylmethyl sulfonyl fluoride (more potent inhibitor at pH 8.4 than at pH 5.3)
KM: 0.0033 mM for arachidonoyl-ethanolamine (pH 7.3, 37°C); 0.0036 mM for arachidonoyl-ethanolamine (pH 6.3, 37°C); 0.0041 mM for arachidonoyl-ethanolamine (pH 8.2, 37°C)
Source tissue: brain
Variants: C249A (inhibition of the mutant by ibuprofen is similar than that of wild type); S152A (inhibition of the mutant by ibuprofen is similar than that of wild type); S218A (inactive mutant)
Cloning: expression of the wild type and several mutants in Escherichia coli
Names used: FAAH; fatty acid amide hydrolase

Fournand, D.; Arnaud, A. Aliphatic and enantioselective amidases: from hydrolysis to acyl transfer activity (2001), J. Appl. Microbiol., 91, 381-393.
Organisms: Cyberlindnera jadinii, Mycobacterium avium, Rhodococcus sp., Rhodococcus sp. R312, Sus scrofa, Torula cremoris
Substrates and products: acetamide + H2O -> acetate + NH3 [Cyberlindnera jadinii, Rhodococcus sp., Rhodococcus sp. R312]; acetamide + hydroxylamine -> acetylhydroxamic acid + NH3 (Ping Pong Bi Bi type mechanism) [Rhodococcus sp., Rhodococcus sp. R312]; acrylamide + H2O -> acrylate + NH3 [Cyberlindnera jadinii]; acrylamide + hydroxylamine -> acrylhydroxamic acid + NH3 [Rhodococcus sp., Rhodococcus sp. R312]; arachidonoyl-ethanolamine + H2O -> arachidonic acid + ethanolamine (hydrolysis of anandamide) [Sus scrofa]; benzamide + hydroxylamine -> benzoylhydroxamic acid + NH3 [Rhodococcus sp., Rhodococcus sp. R312]; butyramide + H2O -> butyrate + NH3 [Cyberlindnera jadinii]; butyramide + hydroxylamine -> butyrylhydroxamic acid + NH3 [Rhodococcus sp., Rhodococcus sp. R312]; hexanamide + H2O -> hexanoate + NH3 [Cyberlindnera jadinii]; hexanamide + hydroxylamine -> hexanoylhydroxamic acid + NH3 [Rhodococcus sp.]; isobutyramide + hydroxylamine -> isobutyrylhydroxamic acid + NH3 [Rhodococcus sp.]; L-alaninamide + hydroxylamine -> L-alaninoylhydroxamic acid + NH3 [Rhodococcus sp.]; L-leucinamide + hydroxylamine -> L-leucinoylhydroxamic acid + NH3 [Rhodococcus sp.]; L-methioninamide + hydroxylamine -> L-methioninoylhydroxamic acid + NH3 [Rhodococcus sp.]; L-prolinamide + hydroxylamine -> L-prolinoylhydroxamic acid + NH3 [Rhodococcus sp.]; L-threoninamide + hydroxylamine -> L-threoninoylhydroxamic acid + NH3 [Rhodococcus sp.]; other fatty acid ethanolamides may act as substrate [Sus scrofa]; nicotinamide + H2O -> nicotinic acid + NH3 (absolute specificity) [Mycobacterium avium, Torula cremoris]; nicotinamide + hydroxylamine -> nicotinoylhydroxamic acid + NH3 [Rhodococcus sp.]; propionamide + H2O -> propionate + NH3 [Cyberlindnera jadinii, Rhodococcus sp.]; propionamide + hydroxylamine -> propionylhydroxamic acid + NH3 [Rhodococcus sp.]; short-chain amides + hydrazine -> acid hydrazides + NH3 [Rhodococcus sp.]
KM: 0.1 mM for Benzamide (acyl transfer reaction on hydroxylamine, pH = 7) [Rhodococcus sp.]; 0.1 mM for Isobutyramide (acyl transfer reaction on hydroxylamine, pH = 7) [Rhodococcus sp.]; 0.1 mM for butyramide (acyl transfer reaction on hydroxylamine, pH = 7) [Rhodococcus sp.]; 0.3 mM for nicotinamide (acyl transfer reaction on hydroxylamine, pH = 7) [Rhodococcus sp.]; 0.3 mM for hexanamide (acyl transfer reaction on hydroxylamine, pH = 7) [Rhodococcus sp.]; 1 mM for Propionamide (acyl transfer reaction on hydroxylamine, pH = 7) [Rhodococcus sp.]; 1.3 mM for L-Leucinamide (acyl transfer reaction on hydroxylamine, pH = 7) [Rhodococcus sp.]; 2 mM for L-prolinamide (acyl transfer reaction on hydroxylamine, pH = 7) [Rhodococcus sp.]; 3 mM for Acrylamide (acyl transfer reaction on hydroxylamine, pH = 7) [Rhodococcus sp.]; 5.4 mM for L-Methioninamide (acyl transfer reaction on hydroxylamine, pH = 7) [Rhodococcus sp.]; 12 mM for L-alaninamide (acyl transfer reaction on hydroxylamine, pH = 7) [Rhodococcus sp.]; 16 mM for L-threoninamide (acyl transfer reaction on hydroxylamine, pH = 7) [Rhodococcus sp.]; 70 mM for acetamide (acyl transfer reaction on hydroxylamine, pH = 7) [Rhodococcus sp.]

Uehara, T.; Park, J.T. Identification of MpaA, an amidase in Escherichia coli that hydrolyzes the gamma-D-glutamyl-meso-diaminopimelate bond in murein peptides (2003), J. Bacteriol., 185, 679-682.
Organisms: Escherichia coli
Substrates and products: L-alanyl-gamma-D-glutamyl-meso-diaminopimelic acid + H2O -> L-alanyl-D-glutamic acid + diaminopimelic acid (murein tripeptide); the enzyme is specific for cleavage of the gamma-D-glutamyl-meso-diaminopimelic acid bond of free murein tripeptide but not of peptides linked to muramic acid
Names used: murein peptide amidase A

Hildmann, C.; Ninkovic, M.; Dietrich, R.; Wegener, D.; Riester, D.; Zimmermann, T.; Birch, O.M.; Bernegger, C.; Loidl, P.; Schwienhorst, A. A new amidohydrolase from Bordetella or Alcaligenes strain FB188 with similarities to histone deacetylases (2004), J. Bacteriol., 186, 2328-2339.
Organisms: Alcaligenes sp., Alcaligenes sp. DSM 11172
Protein: hdaH (Q70I53) (strain FB188, or Bordetella sp.) [Alcaligenes sp., Alcaligenes sp. DSM 11172]
Substrates and products: acetate-prelabeled chicken histones + H2O -> deacetylated chicken histones + acetate [Alcaligenes sp., Alcaligenes sp. DSM 11172]; acetylcadaverine + H2O -> acetate + cadaverine [Alcaligenes sp., Alcaligenes sp. DSM 11172]; acetylputrescine + H2O -> acetate + putrescine [Alcaligenes sp., Alcaligenes sp. DSM 11172]; acetylspermidine + H2O -> acetate + spermidine [Alcaligenes sp., Alcaligenes sp. DSM 11172]; Boc-Lys(epsilon-acetyl)-(4-methyl-coumaryl-7-amide) + H2O -> Boc-Lys-(4-methyl-coumaryl-7-amide) + acetate [Alcaligenes sp., Alcaligenes sp. DSM 11172]; cis-(1S,4R)-N-(4-(hydroxymethyl)cyclopent-2-enyl)acetamide + H2O -> cis-(1S,4R)-(4-(hydroxymethyl)cyclopent-2-enyl)amine + acetate (used as enzymatic assay) [Alcaligenes sp.]
Metals and ions: Ca2+ (activation above 100 mM) [Alcaligenes sp.]; Co2+ (increases 1.3fold the activity at 1 mM, inhibition at higher concentration) [Alcaligenes sp.]; Mg2+ (activation above 100 mM) [Alcaligenes sp.]; Mn2+ (activation above 100 mM) [Alcaligenes sp.]; Ni2+ (increases 1.1fold the activity at 1 mM, inhibition at higher concentration) [Alcaligenes sp.]; Zn2+ (required for activity) [Alcaligenes sp.]
Inhibitors (-): suberoylanilide hydroxamic acid (strong inhibition) [Alcaligenes sp.]; tricostatin A (strong inhibition) [Alcaligenes sp.]
KM: 0.04 mM for acetate-prelabeled chicken histones [Alcaligenes sp.]; 0.127 mM for Boc-Lys(epsilon-acetyl)-(4-methyl-coumaryl-7-amide) (pH 7.5, 37°C) [Alcaligenes sp.]; 4 mM for cis-(1S,4R)-N-(4-(hydroxymethyl)cyclopent-2-enyl)acetamide (pH 7.5, 37°C) [Alcaligenes sp.]
Specific activity: 0.004 µmol/min/mg (acetylspermidine, pH 7.5) [Alcaligenes sp.]; 0.008 µmol/min/mg (acetylcadaverine, pH 7.5) [Alcaligenes sp.]; 0.011 µmol/min/mg (acetylputrescine, pH 7.5) [Alcaligenes sp.]
Subunits: monomer (1* 35000, SDS-PAGE) [Alcaligenes sp.]
Molecular weight: 39420 Da (from amino acid sequence) [Alcaligenes sp.]
pH optimum: 8 [Alcaligenes sp.]
Cloning: expression in Escherichia coli [Alcaligenes sp.]
Purification: several chromatographic steps, including Q-Sepharose and Sephacryl S-100 [Alcaligenes sp.]

Saiz, J.L.; Lopez-Zumel, C.; Monterroso, B.; Varea, J.; Arrondo, J.L.R.; Iloro, I.; Garcia, J.L.; Laynez, J.; Menendez, M. Characterization of Ej1, the cell-wall amidase coded by the pneumococcal bacteriophage Ej-1 (2002), Protein Sci., 11, 1788-1799.
Organisms: Streptococcus phage EJ-1
Protein: bacteriophage isolated from Pneumococcus sp., strain 101/87
Natural substrates and products: involved in the hydrolysis of the cell wall
Molecular weight: 36540 Da (from amino acid sequence)
Thermal stability: denaturation accurs at 48°C, the transition temperature is shifted upwards with addition of choline
Cloning: expression in Escherichia coli

Robins, K. Biotechnologisches Verfahren zur Herstellung von (S)-(+)-2,2-Dimethylcyclopropancarboxamid und (R)-(-)-2,2-Dimethylcyclopropancarbonsure (1993), Lonza AG, EP, 0502525 A1.
Organisms: Delftia acidovorans
Protein: DSM 6351
Substrates and products: (R/S)-2,2-dimethylcyclopropanecarboxamide + H2O -> (R)-2,2-dimethylcyclopropanecarboxylic acid + (S)-2,2-dimethylcyclopropanecarboxyamide
pH optimum: 7
Temperature optimum: 37 °C
Application: synthesis (production of (R)-2,2-dimethylcyclopropanecarboxylic acid, which is an intermediate for the synthesis of the dehydropeptidase-inhibitor cilastatin)

Eichhorn, E.; Roduit, J.P.; Shaw, N.; Heinzmann, K.; Kiener, A. Preparation of (S)-piperazine-2-carboxylic acid, (R)-piperazine-2-carboxylic acid, and (S)-pipecolic acid by kinetic resolution of the corresponding racemic carboxamides with stereoselective amidase in whole bacterial cells (1997), Tetrahedron Asymmetry, 8, 2533-2536.
Organisms: Raoultella terrigena
Protein: DSM 9174
Substrates and products: (R/S)-piperazine-2-carboxamide + H2O -> (S)-piperazine-2-carboxylic acid + (R)-piperazine-2-carboxamide
pH optimum: 8
Temperature optimum: 47 °C
Application: synthesis (production of (S)-piperazine-2-carboxylic acid, which is used as an intermediate for pharmaceuticals, e.g. the orally active HIV protease inhibitor crixican)

Kohyama, E.; Yoshimura, A.; Aoshima, D.; Yoshida, T.; Kawamoto, H.; Nagasawa, T. Convenient treatment of acetonitrile-containing wastes using the tandem combination of nitrile hydratase and amidase-producing microorganisms (2006), Appl. Microbiol. Biotechnol., 72, 600-606.
Organisms: Brevundimonas diminuta, Brevundimonas diminuta AM10-C-1
Substrates and products: acetamide + H2O -> acetate + NH3 [Brevundimonas diminuta, Brevundimonas diminuta AM10-C-1]
Source tissue: resting cell [Brevundimonas diminuta]
Application: environmental protection (convenient treatment of acetonitrile-containing wastes using the tandem combination of nitrile hydratase (Rhodococcus pyridinivorans S85-2) and amidase-producing microorganisms (Brevundimonas diminuta AM10-C-1)) [Brevundimonas diminuta]

Vandevoorde, S.; Saha, B.; Mahadevan, A.; Razdan, R.K.; Pertwee, R.G.; Martin, B.R.; Fowler, C.J. Influence of the degree of unsaturation of the acyl side chain upon the interaction of analogues of 1-arachidonoylglycerol with monoacylglycerol lipase and fatty acid amide hydrolase (2005), Biochem. Biophys. Res. Commun., 337, 104-109.
Organisms: Rattus norvegicus
Protein: Sprague-Dawley rats
Substrates and products: anandamide + H2O -> ? (i.e. arachidonoylethanolamide)
Inhibitors (-): 1-arachidin (10% inhibition at 0.1 mM); 1-arachidonoylglycerol (IC50: 0.0062 mM); 1-myristin (IC50: 0.018, complete inhibition is possible); 1-palmitin (IC50: 0.0080, complete inhibition is possible); 2,3-dihydroxypropyl (11Z)-icos-11-enoate (i.e. O-4066, IC50: 0.010, complete inhibition is possible); 2,3-dihydroxypropyl (11Z,14Z)-icosa-11,14-dienoate (i.e. O-3907, IC50: 0.0057, complete inhibition is possible); 2,3-dihydroxypropyl (4Z,7Z,10Z,13Z)-17-ethylcycloheptadeca-4,7,10,13-tetraene-1-carboxylate (i.e. O-1428, 28% inhibition at 0.1 mM); 2,3-dihydroxypropyl (5Z)-icos-5-enoate (i.e. 3908, IC50: 0.011, 84% inhibition is possible); 2,3-dihydroxypropyl (5Z,8Z,11Z)-2-ethylcycloheptadeca-5,8,11-triene-1-carboxylate (i.e. O-3973, IC50: 0.0024, 95% inhibition is possible); 2,3-dihydroxypropyl (5Z,8Z,11Z,14Z,17Z)-icosa-5,8,11,14,17-pentaenoate (i.e. O-3832, IC50: 0.0076, complete inhibition is possible); 2,3-dihydroxypropyl (6Z,9Z,12Z,15Z)-cyclohenicosa-6,9,12,15-tetraene-1-carboxylate (i.e. O-4081, IC50: 0.0051, 90% inhibition is possible); 2,3-dihydroxypropyl (7Z,10Z,13Z,16Z)-docosa-7,10,13,16-tetraenoate (i.e. O-3872, IC50: 0.014, complete inhibition is possible); 2,3-dihydroxypropyl (8Z,11Z,14Z)-icosa-8,11,14-trienoate (i.e. 3846, IC50: 0.023, complete inhibition is possible)
IC50: 0.0024 mM for 2,3-dihydroxypropyl (5Z,8Z,11Z)-2-ethylcycloheptadeca-5,8,11-triene-1-carboxylate (i.e. O-3973, IC50: 0.0024, 95% inhibition is possible); 0.0051 mM for 2,3-dihydroxypropyl (6Z,9Z,12Z,15Z)-cyclohenicosa-6,9,12,15-tetraene-1-carboxylate (i.e. O-4081, IC50: 0.0051 mM, 90% inhibition is possible); 0.0057 mM for 2,3-dihydroxypropyl (11Z,14Z)-icosa-11,14-dienoate (i.e. O-3907, IC50: 0.0057 mM, complete inhibition is possible); 0.0062 mM for 1-arachidonoylglycerol (IC50: 0.0062 mM); 0.0076 mM for 2,3-dihydroxypropyl (5Z,8Z,11Z,14Z,17Z)-icosa-5,8,11,14,17-pentaenoate (i.e. O-3832, IC50: 0.0076 mM, complete inhibition is possible); 0.008 mM for 1-palmitin (IC50: 0.0080 mM, complete inhibition is possible); 0.01 mM for 2,3-dihydroxypropyl (11Z)-icos-11-enoate (i.e. O-4066, IC50: 0.010 mM, complete inhibition is possible); 0.011 mM for 2,3-dihydroxypropyl (5Z)-icos-5-enoate (i.e. O-3908, IC50: 0.011 mM, 84% inhibition is possible); 0.014 mM for 2,3-dihydroxypropyl (7Z,10Z,13Z,16Z)-docosa-7,10,13,16-tetraenoate (i.e. O-3872, IC50: 0.014, complete inhibition is possible); 0.018 mM for 1-myristin (IC50: 0.018 mM, complete inhibition is possible); 0.023 mM for 2,3-dihydroxypropyl (8Z,11Z,14Z)-icosa-8,11,14-trienoate (i.e. 3846, IC50: 0.023, complete inhibition is possible)
Source tissue: brain
pH optimum: 7.2 (assay at)
Temperature optimum: 37 °C (assay at)
Names used: FAAH; fatty acid amide hydrolase